Phosphoenolpyruvate
Gallus gallus, Comparative Toxicogenomics Database, MeSH D010728

Interactions in context:
- Manganese binds to [PCK2 protein binds to Phosphoenolpyruvate] (PMID 16819824)
